Reaction: hexadecanoate + 1-16:1(9Z)-2-lysophosphatidylcholine = Phosphatidylcholine(16:1(9Z)/16:0) + H2O
Not balanced or not checked.
Compounds:
- hexadecanoate (MNXM108; chebi:7896), C16H31O2, charge -1, SMILES CCCCCCCCCCCCCCCC(=O)[O-]
- 1-16:1(9Z)-2-lysophosphatidylcholine (MNXM1091650; biggM:1agpc161)
- Phosphatidylcholine(16:1(9Z)/16:0) (MNXM1093734; biggM:pc1619Z160)
- H2O (WATER; mnx:WATER), H2O, charge 0, SMILES [H]O[H]

The same reaction in each source database:
- BiGG: H+ + Hexadecanoate (n-C16:0) + 1-16:1(9Z)-2-lysophosphatidylcholine = H2O H2O + Phosphatidylcholine(16:1(9Z)/16:0)

Names: Phospholipase A2 (16:1(9Z)/16:0) (phosphatidylcholine)

Source identifiers: BiGG PLA2PC_HDE_PALM_c
MetaNetX MNXR160881
